MAD1L1 (MAD1 mitotic arrest deficient-like 1 (yeast))
Signalling relations curated in SPIKE. Organism: Homo sapiens.

- Upstream: TP53 inhibits (-) MAD1L1 by transcription regulation. Automated transfer [Riley 2008, PMID 18431400]
- Upstream: ATM regulates (effect not stated) MAD1L1 by phosphorylation [Matsuoka 2007, PMID 17525332]
- Interacts with: NONO (IP) [PMID 16189514, 16713569]; MXI1 (Y2H) [PMID 16189514]; SIN3B (IP) [PMID 16713569]; FAM131C (Y2H) [PMID 16189514, 17145710]; TRIM29 (IP) [PMID 16189514, 16713569]; TEX11 (IP) [PMID 16189514, 16713569]; ESS2 (IP) [PMID 16713569]; AMOTL2 (IP) [PMID 16713569]; MAD2L1 (IP) [PMID 16189514, 16713569]; LONRF3 (IP) [PMID 16713569]; COIL (IP) [PMID 16713569]; ZCCHC10 (IP) [PMID 16713569]; ZW10 (Y2H) [PMID 17145710]; AIMP1 (IP) [PMID 16713569]; NDC80 (IP) [PMID 16713569]; NINL (Y2H) [PMID 16189514]; TUBGCP4 (Y2H) [PMID 16189514]; SIN3A (IP) [PMID 16713569]; MAD1L1 (Y2H) [PMID 16189514]; MAD1L1 (Y2H) [PMID 16189514]; RIBC2 (IP) [PMID 16713569]